epsilon-Carotene (cpd14992) in ModelSEED biochemistry

formula C40H56, charge 0, mass 536.0; SMILES CC1=CCCC(C)(C)C1/C=C/C(C)=C/C=C/C(C)=C/C=C/C=C(C)/C=C/C=C(C)/C=C/C1C(C)=CCCC1(C)C; InChIKey QABFXOMOOYWZLZ-JLTXGRSLSA-N

Synonyms: epsilon,epsilon-carotene

KEGG C16276; MetaCyc CPD-7414; ChEBI 32549; BiGG ecaro

Formed in:
- delta-Carotene => epsilon-Carotene (rxn07631, EC 5.5.1.18)
- delta-carotene => epsilon-Carotene (rxn53427)
Consumed in:
- O2 + epsilon-Carotene + Donor-H2 <=> H2O + Acceptor + epsilon,epsilon-carotene-3-diol (rxn24575, EC 1.14.99.-)